Compound: 2-Methyl-5-hydroxytryptamine
KEGG compound C13665
Also called: 2-Me 5-HT

## Properties
  Formula: C11H14N2O
  Exact mass: 190.1106
  Mol weight: 190.24

## Cross-references
  PubChem: 586258
  ChEBI: 31085
  NIKKAJI: J258.445J
